SELENOH (Homo sapiens): relations recorded in Comparative Toxicogenomics Database
Gene-to-gene relations here were derived automatically, often by joining two papers through a shared chemical. They need not mean that one gene acts on the other.

SELENOH catalyses a step that precedes the step catalysed by SOD2 [PMID 15964507, 16619034, 17389926, 17895890, 18930813, 19265433 and 2 more].
SELENOH changes the state of ATM [PMID 25336634]; CCL2 [PMID 17389926, 19158351]; SERPINE1 [PMID 11681624, 17389926]; TGFB1 [PMID 17389926, 19268487].
SELENOH controls consumption of diquat [PMID 17389926]; paraquat [PMID 17389926].
SELENOH controls expression of ATM [PMID 25336634].
SELENOH controls production of superoxide [PMID 17389926].
SELENOH has its expression controlled by FGF2 [PMID 37664457].
SELENOH is affected by 17beta-estradiol [PMID 31614463]; Vincristine [PMID 23649840]; benzo[a]pyrene [PMID 27901495]; cobalt dichloride [PMID 19320972, 24386269]; dicrotophos [PMID 28302478]; doxorubicin [PMID 29803840]; hydrogen peroxide [PMID 25336634]; ivermectin [PMID 32959892]; methylarsonous acid [PMID 24625837]; methylmercury chloride [PMID 28001369]; sodium arsenite [PMID 34032870]; sulforaphane [PMID 31838189]; urethane [PMID 28818685]; valproic acid [PMID 25979313].